Ehd3 (MGI:MGI:1928900)
GO-CAM causal activity model. Organism: Mus musculus.

Annotated activities:
- Ehd3 acts causally upstream of or within regulation of cardiac muscle cell membrane potential (occurs in heart) [mutant phenotype: PMID 20489164]
- Ehd3 acts causally upstream of or within protein localization to plasma membrane (occurs in heart; occurs in ON-bipolar cell) [mutant phenotype: PMID 20489164]
- Ehd3 acts causally upstream of or within protein localization to plasma membrane [sequence orthology: GO_REF:0000008]
- Ehd3 acts causally upstream of or within regulation of cardiac muscle cell membrane potential [sequence orthology: GO_REF:0000008]
- Ehd3 has protein binding; input Ank2 [physical interaction: PMID 20489164]
- Ehd3 has protein binding; input Ehd1 [physical interaction: PMID 12121420]
Other statements:
- Ehd3 (located in endocytic vesicle) [direct assay: PMID 12121420]
- Ehd3 (located in perinuclear region of cytoplasm (part of heart; part of cardiac muscle cell)) [direct assay: PMID 20489164]